Reaction: (6R)-5,10-methylene-5,6,7,8-tetrahydrofolate + (+)-sesamin dicatechol = (6S)-5,6,7,8-tetrahydrofolate + (+)-sesamin monocatechol
Mass and charge balanced.
Compounds:
- (6R)-5,10-methylene-5,6,7,8-tetrahydrofolate (MNXM1102150; chebi:15636), C20H21N7O6, charge -2, SMILES NC1=NC2=C(C(=O)N1)N1CN(C3=CC=C(C(=O)N[C@@H](CCC(=O)[O-])C(=O)[O-])C=C3)C[C@H]1CN2
- (+)-sesamin dicatechol (MNXM169451; chebi:136543), C18H18O6, charge 0, SMILES OC1=CC=C([C@H]2OC[C@H]3[C@@H]2CO[C@@H]3C2=CC=C(O)C(O)=C2)C=C1O
- (6S)-5,6,7,8-tetrahydrofolate (MNXM1103936; chebi:57453), C19H21N7O6, charge -2, SMILES NC1=NC2=C(N[C@@H](CNC3=CC=C(C(=O)N[C@@H](CCC(=O)[O-])C(=O)[O-])C=C3)CN2)C(=O)N1
- (+)-sesamin monocatechol (MNXM169452; chebi:136542), C19H18O6, charge 0, SMILES OC1=CC=C([C@H]2OC[C@H]3[C@@H]2CO[C@@H]3C2=CC=C3OCOC3=C2)C=C1O

The same reaction in each source database:
- KEGG: (+)-Demethylpiperitol + Tetrahydrofolate <=> (+)-Didemethylpinoresinol + 5,10-Methylenetetrahydrofolate

Names: (+)-demethylpiperitol:tetrahydrofolate N-methylenetransferase; sesamin methylene transferase
EC numbers: 2.1.5.1 (sesamin methylene transferase)
Source identifiers: KEGG R11956
MetaNetX MNXR163561
